bicalutamide
Xenopus laevis, Comparative Toxicogenomics Database, MeSH C053541

Interactions in context:
- bicalutamide inhibits the reaction [[6-fluorotestosterone co-treated with Norgestrel] binds to and results in increased activity of AR.L protein] (PMID 33049310)
- bicalutamide binds to and results in increased activity of ESR2.L protein (PMID 33049310)
- bicalutamide binds to and results in increased activity of THRA.L protein (PMID 33049310)
